# CBS deficiency
KEGG variant 875v1, Homo sapiens
Type: Loss of function
Gene: CBS  cystathionine beta-synthase

[Variations]
- mutations; OmimVar: 613381

[Networks]
- Methionine metabolism (nt06030)

[Diseases]
- Homocystinuria (H00183)

[References]
- Hu FL et al. Molecular basis of cystathionine beta-synthase deficiency in pyridoxine responsive and nonresponsive homocystinuria. Hum Mol Genet 2:1857-60 (1993) PMID:7506602
